Pectin degradation in Aspergillus flavus (strain ATCC 200026 / FGSC A1120 / IAM 13836 / NRRL 3357 / JCM 12722 / SRRC 167)

Class: Glycan metabolism

Sub-pathway: 2-dehydro-3-deoxy-D-gluconate from pectin
Step 1 of 5: Probable pectinesterase A, gene pmeA, UniProt B8NPS7, EC 3.1.1.11
  [(1->4)-alpha-D-galacturonosyl methyl ester](n) + n H2O = [(1->4)-alpha-D-galacturonosyl](n) + n methanol + n H(+) [RHEA:22380]
  Location: Secreted
  Function: Involved in maceration and soft-rotting of plant tissue.
